anks6 (ZFIN:ZDB-GENE-041010-213)
GO-CAM causal activity model. Organism: Danio rerio.

Annotated activities:
- anks6 has no recorded molecular function [no data found: GO_REF:0000015]
- anks6 acts causally upstream of or within pronephros development [genetic interaction: PMID 23793029]